GBAF (SWI/SNF) ATP-dependent chromatin remodeling complex, ACTL6B-BICRA-SMARCA4 variant
Organism: Mus musculus
Complex Portal accession: CPX-4229
Also called: GBAF complex; non-canonical SWI/SNF complex; non-canonical BAF complex; mammalian SWI/SNF complex; GBAF ATP-dependent chromatin remodeling complex; SWI/SNF ATP-dependent chromatin remodelling complex; GBAF chromatin remodeling complex; SWI/SNF complex; SWItch/Sucrose Non-Fermentable complex; BAF complex; BRG1-associated factors complex; mSWI/SNF complex; GLTSCR1-containing chromatin remodeling complex; ncBAF complex; non-canonical BRD9-containing BAF chromatin remodeling complex

An ATP-dependent chromatin remodeling complex that is predominately recruited to Ctcf (Q61164), Klf4 (Q60793) and Sp5-dependent targets sites, promoters and enhancers, depending on cell type. Targeted to chromatin, especially to H3K27ac, H3K4me1 and H3K4me3 markers, via by the bromo domain of its BRD9 subunit. Recruitment may be aided by Brd4 (Q9ESU6), especially in embryonic stem cells (ESC). Acts predominantly as a transcriptional activator that regulates tissue development, cell differentiation and cell proliferation and maintains naive pluripotency in ESC.

Properties: The SWI/SNF complexes have been reported as consisting of 8 to 14 subunits. It is likely that the two ATPases, Smarca4/Brg1 and Smarca2/Brm, do not co-occur in the same complex. It is unclear if the 3 Bcl7 protein occur in the same complex or form further variants. May contain 2 instances of subunit Smarcc1. Closely related to Bicral (Gltscr1l) variant (CPX-4230). Distinguished from the canonical SWI/SNF complexes by the inclusion of Bcl7a/b/c, Bicra, Brd9 and Ss18 and lack of canonical core subunits Arid1a/b (A2BH40/E9Q4N7), Dpf2 (Q61103), Smarcb1 (Q9Z0H3), or Smarce1 (O54941).

Gene Ontology: GBAF complex (GO:0140288); chromatin remodeling (GO:0006338); ATPase activity (GO:0016887); chromatin (GO:0000785); ATP binding (GO:0005524); negative regulation of cell differentiation (GO:0045596); regulation of transcription from RNA polymerase II promoter (GO:0006357); positive regulation of stem cell population maintenance (GO:1902459); positive regulation of cell population proliferation (GO:0008284); ATPase-dependent chromatin remodeler activity (GO:0140658)

Components:
- Bicra (BRD4-interacting chromatin-remodeling complex-associated protein, UniProt F8VPZ9)
- Bcl7c (B-cell CLL/lymphoma 7 protein family member C, UniProt O08664)
- Actb (Actin, cytoplasmic 1, UniProt P60710)
- Smarcc1 (SWI/SNF complex subunit SMARCC1, UniProt P97496)
- Smarca4 (SWI/SNF-related matrix-associated actin-dependent regulator of chromatin subfamily A member 4, UniProt Q3TKT4)
- Brd9 (Bromodomain-containing protein 9, UniProt Q3UQU0)
- Smarcd1 (SWI/SNF-related matrix-associated actin-dependent regulator of chromatin subfamily D member 1, UniProt Q61466)
- Ss18 (Protein SSXT, UniProt Q62280)
- Bcl7b (B-cell CLL/lymphoma 7 protein family member B, UniProt Q921K9)
- Actl6b (Actin-like protein 6B, UniProt Q99MR0)
- Bcl7a (B-cell CLL/lymphoma 7 protein family member A, UniProt Q9CXE2)

EC: 3.6.4
Evidence: biological system reconstruction evidence based on inference from background scientific knowledge used in manual assertion (ECO:0005547)
References: PMID 11790558, PMID 23644491, PMID 9843504, PMID 28408647, PMID 30397315, PMID 12620226, PMID 29374058, PMID 30510198, PMID PPR59167